OptFlux repository model iAK692: Calcium exchange
Organism: an organism that the file does not name
2 reactions.

1. Ca2tex
   Ca2+ [cytosol] ⇌ Ca2 [extra_organism]

Boundary reactions, extra_organism, both ways: Ca2.